Class: enzyme

Ligands:
IU1-47 (allosteric modulator, inhibition; pIC50 6.2; human; PMID 30254335)
IU1 (inhibitor, inhibition; pIC50 5.3; human; PMID 20829789)
VLX1570 (inhibitor, inhibition, selective; pKd 4.7-5.8; human; PMID 27264969)

Target: ubiquitin specific peptidase 14
Family: C19: Ubiquitin-specific protease
Genes: human USP14; mouse Usp14; rat Usp14